Pathway figure: Intracellular and intercellular signaling pathways in pulmonary arterial cells regulated by fluid shear stress, stretch, hypoxia and extracellular matrix (ECM) stiffening [88]
Paper: Hypoxic microenvironment and pulmonary hypertension. Tiantian Mu, et al. Respir Res. 2025 Dec 19;27(NA). PMC12828994, F6
Text mining of the figure suggests these Homo sapiens genes: SRSF1, NOTCH3, TRPV3, TRPV4

Caption: Intracellular and intercellular signaling pathways in pulmonary arterial cells regulated by fluid shear stress, stretch, hypoxia and extracellular matrix (ECM) stiffening [88]. Copyright 2021 Springer Link
